sintGEM: Biosynthesis of secondary metabolites (part 2 of 4)
Organism: Sungouiella intermedia
587 reactions and 231 genes.

reaction | equation | compartment | EC | gene rule | PMID
r_0832: oxoglutarate dehydrogenase (lipoamide) | 2-oxoglutarate + H+ + lipoamide -> CO2 + S(8)-succinyldihydrolipoamide | mitochondrion | 1.2.4.2, 1.8.1.4, 2.3.1.61 | YDR148C [Seq_3016] and YFL018C [Seq_5119] and YIL125W [Seq_4922] | 10224250
r_0831: oxoglutarate dehydrogenase (dihydrolipoamide S-succinyltransferase) | CoA + S(8)-succinyldihydrolipoamide -> dihydrolipoamide + succinyl-CoA | mitochondrion | 1.2.4.2, 1.8.1.4, 2.3.1.61 | YDR148C [Seq_3016] and YFL018C [Seq_5119] and YIL125W [Seq_4922] | 2178788
r_0505: glycine-cleavage complex (lipoamide) | dihydrolipoamide + NAD -> H+ + lipoamide + NADH | mitochondrion | 1.2.4.2, 1.4.4.2, 1.8.1.4, 2.1.2.10, 2.3.1.61 | (YAL044C [Seq_3000] and YDR019C [Seq_5046] and YFL018C [Seq_5119] and YMR189W [Seq_1684]) or (YDR148C [Seq_3016] and YFL018C [Seq_5119] and YIL125W [Seq_4922]) | -
r_0504: glycine-cleavage complex (lipoamide) | H+ + L-glycine + lipoamide -> CO2 + S(8)-aminomethyldihydrolipoamide | mitochondrion | 1.4.4.2, 1.8.1.4, 2.1.2.10 | YAL044C [Seq_3000] and YDR019C [Seq_5046] and YFL018C [Seq_5119] and YMR189W [Seq_1684] | -
r_0509: glycine-cleavage system (lipoamide) | S(8)-aminomethyldihydrolipoamide + THF -> 5,10-methylenetetrahydrofolate + ammonium + dihydrolipoamide | mitochondrion | 1.4.4.2, 1.8.1.4, 2.1.2.10 | YAL044C [Seq_3000] and YDR019C [Seq_5046] and YFL018C [Seq_5119] and YMR189W [Seq_1684] | -
r_0063: 3-methyl-2-oxobutanoate hydroxymethyltransferase | 3-methyl-2-oxobutanoate + 5,10-methylenetetrahydrofolate + H2O -> 2-dehydropantoate + THF | mitochondrion | 2.1.2.11 | YBR176W [Seq_3519] | -
r_0501: glycine cleavage system | L-glycine + NAD + THF -> 5,10-methylenetetrahydrofolate + ammonium + CO2 + NADH | mitochondrion | 1.4.4.2, 1.8.1.4, 2.1.2.10 | YAL044C [Seq_3000] and YDR019C [Seq_5046] and YFL018C [Seq_5119] and YMR189W [Seq_1684] | -
r_0503: glycine hydroxymethyltransferase | L-serine + THF <-> 5,10-methylenetetrahydrofolate + H2O + L-glycine | mitochondrion | 2.1.2.1 | YBR263W [Seq_1741] or YBR263W [Seq_2799] | 22672422, 8852837
r_0081: 5-aminolevulinate synthase | H+ + L-glycine + succinyl-CoA -> 5-aminolevulinate + CO2 + CoA | mitochondrion | 2.3.1.37 | YDR232W [Seq_4297] | -
r_0506: glycine-cleavage complex (lipoylprotein) | H+ + L-glycine + lipoylprotein -> CO2 + S(8)-aminomethyldihydrolipoylprotein | mitochondrion | 1.4.4.2, 1.8.1.4, 2.1.2.10 | YAL044C [Seq_3000] and YDR019C [Seq_5046] and YFL018C [Seq_5119] and YMR189W [Seq_1684] | -
r_0507: glycine-cleavage complex (lipoylprotein) | S(8)-aminomethyldihydrolipoylprotein + THF -> 5,10-methylenetetrahydrofolate + ammonium + dihydrolipoylprotein | mitochondrion | 1.4.4.2, 1.8.1.4, 2.1.2.10 | YAL044C [Seq_3000] and YDR019C [Seq_5046] and YFL018C [Seq_5119] and YMR189W [Seq_1684] | -
r_0508: glycine-cleavage complex (lipoylprotein) | dihydrolipoylprotein + NAD -> H+ + lipoylprotein + NADH | mitochondrion | 1.4.4.2, 1.8.1.4, 2.1.2.10 | YAL044C [Seq_3000] and YDR019C [Seq_5046] and YFL018C [Seq_5119] and YMR189W [Seq_1684] | -
r_1022: succinate-CoA ligase (ADP-forming) | ADP + phosphate + succinyl-CoA -> ATP + CoA + succinate | mitochondrion | 6.2.1.5 | YGR244C [Seq_812] and YOR142W [Seq_2459] | 9874242
r_1021: succinate dehydrogenase (ubiquinone-6) | succinate + ubiquinone-6 <-> fumarate + ubiquinol-6 | mitochondrion | 1.3.5.1 | (YDR178W [Seq_1638] and YKL148C [Seq_3054] and YKL141W [Seq_2772] and YLL041C [Seq_4387]) or (YDR178W [Seq_4082] and YKL148C [Seq_3054] and YKL141W [Seq_2772] and YLL041C [Seq_4387]) | 9929002
r_0451: fumarase | fumarate + H2O <-> (S)-malate | mitochondrion | 4.2.1.2 | YPL262W [Seq_4963] | 9627400
r_0713: malate dehydrogenase | (S)-malate + NAD <-> H+ + NADH + oxaloacetate | mitochondrion | 1.1.1.37 | YKL085W [Seq_4455] | 9175438
r_1088: valine transaminase, mitochondiral | 2-oxoglutarate + L-valine <-> 3-methyl-2-oxobutanoate + L-glutamate | mitochondrion | 2.6.1.42 | YHR208W [Seq_584] | 9748245
r_0818: ornithine transacetylase | L-glutamate + N(2)-acetyl-L-ornithine -> N-acetyl-L-glutamate + ornithine | mitochondrion | 2.3.1.1, 2.3.1.35 | YMR062C [Seq_3436] | -
r_2131: isocitrate dehydrogenase | isocitrate + NADP(+) -> 2-oxoglutarate + CO2 + NADPH | mitochondrion | 1.1.1.42 | YDL066W [Seq_4931] or YDL066W [Seq_4932] | 1989987, 8099357
r_0178: aldehyde dehydrogenase (indole-3-acetaldehyde, NADP) | H2O + indol-3-ylacetaldehyde + NADP(+) -> 2 H+ + indole-3-acetate + NADPH | mitochondrion | 1.2.1.5 | YER073W [Seq_3997] | 9675847
r_0060: 3-isopropylmalate dehydratase | (2R,3S)-3-isopropylmalate <-> 2-isopropylmaleic acid + H2O | cytoplasm | 4.2.1.33 | YGL009C [Seq_4343] | 3071717
r_0069: 4-hydroxy-L-threonine synthase | 4-(phosphonooxy)-L-threonine + H2O -> 4-hydroxy-L-threonine + phosphate | cytoplasm | 4.2.3.1 | YCR053W [Seq_2531] | 8082795
r_0097: acetolactate synthase | H+ + 2 pyruvate -> 2-acetyllactic acid + CO2 | mitochondrion | 2.2.1.6 | (YCL009C [Seq_4944] and YMR108W [Seq_5498]) or YMR108W [Seq_5498] | 8972574
r_0096: acetohydroxy acid isomeroreductase | 2-acetyllactic acid + H+ + NADPH -> (R)-2,3-dihydroxy-3-methylbutanoate + NADP(+) | mitochondrion | 1.1.1.86 | YLR355C [Seq_2070] | 8972574
r_0352: dihydroxy-acid dehydratase (2,3-dihydroxy-3-methylbutanoate) | (R)-2,3-dihydroxy-3-methylbutanoate -> 3-methyl-2-oxobutanoate + H2O | mitochondrion | 4.2.1.9 | YJR016C [Seq_3340] | 14576278
r_0100: acetyl-CoA C-acyltransferase (palmitoyl-CoA) | 3-oxooctadecanoyl-CoA + CoA -> acetyl-CoA + palmitoyl-CoA | peroxisome | 2.3.1.16 | YIL160C [Seq_4462] | -
r_0301: citrate synthase, peroxisomal | acetyl-CoA + H2O + oxaloacetate -> citrate + CoA + H+ | peroxisome | 2.3.3.16 | YNR001C [Seq_3526] | 10587442
r_0717: malate synthase | acetyl-CoA + glyoxylate + H2O -> (S)-malate + CoA + H+ | peroxisome | 2.3.3.9 | YNL117W [Seq_1577] or YNL117W [Seq_2236] | 11846793
r_0715: malate dehydrogenase, peroxisomal | (S)-malate + NAD <-> H+ + NADH + oxaloacetate | peroxisome | 1.1.1.37 | YDL078C [Seq_1274] | 9175438
r_0218: aspartate transaminase | 2-oxoglutarate + L-aspartate <-> L-glutamate + oxaloacetate | peroxisome | 2.6.1.1 | YLR027C [Seq_4704] | 9288922
r_1065: tyrosine transaminase | 3-(4-hydroxyphenyl)pyruvate + L-glutamate -> 2-oxoglutarate + L-tyrosine | peroxisome | 2.6.1.1 | YLR027C [Seq_4704] | -
r_0683: L-erythro-4-hydroxyglutamate:2-oxoglutarate aminotransferase | 2-oxoglutarate + erythro-4-hydroxy-L-glutamic acid -> 4-hydroxy-2-oxoglutarate + L-glutamate | peroxisome | 2.6.1.1 | YLR027C [Seq_4704] | -
r_0123: acyl-CoA oxidase (hexadecanoyl-CoA) | oxygen + palmitoyl-CoA -> hexadec-2-enoyl-CoA + hydrogen peroxide | peroxisome | 1.3.3.6 | YGL205W [Seq_2351] or YGL205W [Seq_73] | -
r_0847: peroxisomal acyl-CoA thioesterase | H2O + palmitoyl-CoA -> CoA + H+ + palmitate | peroxisome | 3.1.2.2 | YJR019C [Seq_126] or YJR019C [Seq_2848] or YJR019C [Seq_4716] | 10092594
r_0101: acetyl-CoA C-acyltransferase (tetracosanoyl-CoA) | 3-oxohexacosanoyl-CoA + CoA -> acetyl-CoA + tetracosanoyl-CoA | peroxisome | 2.3.1.16 | YIL160C [Seq_4462] | -
r_2241: acyl-CoA oxidase (tetracosanoyl-CoA) | oxygen + tetracosanoyl-CoA -> hydrogen peroxide + trans-tetracos-2-enoyl-CoA | peroxisome | 1.3.3.6 | YGL205W [Seq_2351] or YGL205W [Seq_73] | 12697341
r_0102: acetyl-CoA C-acyltransferase (myristoyl-CoA) | 3-oxopalmitoyl-CoA + CoA -> acetyl-CoA + myristoyl-CoA | peroxisome | 2.3.1.16 | YIL160C [Seq_4462] | -
r_0125: acyl-CoA oxidase (tetradecanoyl-CoA) | myristoyl-CoA + oxygen -> hydrogen peroxide + trans-tetradec-2-enoyl-CoA | peroxisome | 1.3.3.6 | YGL205W [Seq_2351] or YGL205W [Seq_73] | -
r_0848: peroxisomal acyl-CoA thioesterase | H2O + myristoyl-CoA -> CoA + H+ + myristate | peroxisome | 3.1.2.2 | YJR019C [Seq_126] or YJR019C [Seq_2848] or YJR019C [Seq_4716] | 10092594
r_0105: acetyl-CoA C-acyltransferase (lauroyl-CoA) | 3-oxotetradecanoyl-CoA + CoA -> acetyl-CoA + lauroyl-CoA | peroxisome | 2.3.1.16 | YIL160C [Seq_4462] | -
r_0121: acyl-CoA oxidase (dodecanoyl-CoA) | lauroyl-CoA + oxygen -> hydrogen peroxide + trans-dodec-2-enoyl-CoA | peroxisome | 1.3.3.6 | YGL205W [Seq_2351] or YGL205W [Seq_73] | -
r_0845: peroxisomal acyl-CoA thioesterase | H2O + lauroyl-CoA -> CoA + H+ + laurate | peroxisome | 3.1.2.2 | YJR019C [Seq_126] or YJR019C [Seq_2848] or YJR019C [Seq_4716] | 10092594
r_0106: acetyl-CoA C-acyltransferase (octanoyl-CoA) | 3-oxodecanoyl-CoA + CoA -> acetyl-CoA + octanoyl-CoA | peroxisome | 2.3.1.16 | YIL160C [Seq_4462] | -
r_0850: peroxisomal acyl-CoA thioesterase | H2O + octanoyl-CoA -> CoA + H+ + octanoate | peroxisome | 3.1.2.2 | YJR019C [Seq_126] or YJR019C [Seq_2848] or YJR019C [Seq_4716] | 10092594
r_2238: acyl-CoA oxidase (octanoyl-CoA) | octanoyl-CoA + oxygen -> hydrogen peroxide + trans-oct-2-enoyl-CoA | peroxisome | 1.3.3.6 | YGL205W [Seq_2351] or YGL205W [Seq_73] | 12697341
r_0107: acetyl-CoA C-acyltransferase (decanoyl-CoA) | 3-oxolauroyl-CoA + CoA -> acetyl-CoA + decanoyl-CoA | peroxisome | 2.3.1.16 | YIL160C [Seq_4462] | -
r_0120: acyl-CoA oxidase (decanoyl-CoA) | decanoyl-CoA + oxygen -> hydrogen peroxide + trans-dec-2-enoyl-CoA | peroxisome | 1.3.3.6 | YGL205W [Seq_2351] or YGL205W [Seq_73] | -
r_0844: peroxisomal acyl-CoA thioesterase | decanoyl-CoA + H2O -> CoA + decanoate + H+ | peroxisome | 3.1.2.2 | YJR019C [Seq_126] or YJR019C [Seq_2848] or YJR019C [Seq_4716] | 10092594
r_0114: acetyl-CoA synthetase nuclear | acetate + ATP + CoA -> acetyl-CoA + AMP + diphosphate | nucleus | 6.2.1.1 | YAL054C [Seq_5400] or YAL054C [Seq_924] | 16857587
r_0122: acyl-CoA oxidase (hexacosanoyl-CoA) | hexacosanoyl-CoA + oxygen -> hydrogen peroxide + trans-hexacos-2-enoyl-CoA | peroxisome | 1.3.3.6 | YGL205W [Seq_2351] or YGL205W [Seq_73] | -
r_0143: adenosine monophosphate deaminase | AMP + H+ + H2O -> ammonium + IMP | cytoplasm | 3.5.4.6 | YML035C [Seq_2224] | -
r_0148: adenylate kinase | AMP + ATP -> 2 ADP | cytoplasm | 2.7.4.3 | YDL166C [Seq_4986] or YDR226W [Seq_5082] | -
r_0165: mitochondrial alcohol dehydrogenase | acetaldehyde + H+ + NADH -> ethanol + NAD | mitochondrion | 1.1.1.1 | YMR083W [Seq_1427] or YMR083W [Seq_4855] or YMR083W [Seq_5413] | 12499363
r_0167: aldehyde dehydrogenase (2-methylbutanol, NAD) | 2-methylbutanal + H+ + NADH -> 2-methylbutanol + NAD | mitochondrion | 1.1.1.1 | YMR083W [Seq_1427] or YMR083W [Seq_4855] or YMR083W [Seq_5413] | 12499363
r_0169: aldehyde dehydrogenase (2-phenylethanol, NAD) | H+ + NADH + phenylacetaldehyde -> 2-phenylethanol + NAD | cytoplasm | 1.1.1.-, 1.1.1.1, 1.1.1.284 | YMR083W [Seq_1427] or YMR083W [Seq_4855] or YMR083W [Seq_5413] or YDL168W [Seq_594] | 12702265
r_0170: aldehyde dehydrogenase (2-phenylethanol, NAD) | H+ + NADH + phenylacetaldehyde -> 2-phenylethanol + NAD | mitochondrion | 1.1.1.1 | YMR083W [Seq_1427] or YMR083W [Seq_4855] or YMR083W [Seq_5413] | 12499363
r_0171: aldehyde dehydrogenase (2-phenylethanol, NADP) | H+ + NADPH + phenylacetaldehyde -> 2-phenylethanol + NADP(+) | cytoplasm | 1.1.1.2 | YCR105W [Seq_4456] or YCR105W [Seq_461] | 11742541, 12423374
r_0172: aldehyde dehydrogenase (3-aminopropanal, NAD) | 3-aminopropanal + H2O + NAD -> beta-alanine + 2 H+ + NADH | cytoplasm | 1.2.1.3 | YMR110C [Seq_5250] or YMR170C [Seq_3263] | 12586697
r_0174: aldehyde dehydrogenase (acetylaldehyde, NAD) | acetaldehyde + H2O + NAD -> acetate + 2 H+ + NADH | mitochondrion | 1.2.1.5 | YER073W [Seq_3997] | 15256563
r_0176: aldehyde dehydrogenase (indole-3-acetaldehyde, NAD) | H2O + indol-3-ylacetaldehyde + NAD -> 2 H+ + indole-3-acetate + NADH | mitochondrion | 1.2.1.5 | YER073W [Seq_3997] | -
r_0180: aldehyde dehydrogenase (isoamyl alcohol, NAD) | 3-methylbutanal + H+ + NADH -> isoamylol + NAD | mitochondrion | 1.1.1.1 | YMR083W [Seq_1427] or YMR083W [Seq_4855] or YMR083W [Seq_5413] | 12499363
r_0183: aldehyde dehydrogenase (isobutyl alcohol, NAD) | H+ + isobutyraldehyde + NADH -> isobutanol + NAD | mitochondrion | 1.1.1.1 | YMR083W [Seq_1427] or YMR083W [Seq_4855] or YMR083W [Seq_5413] | 12499363
r_0185: aldehyde dehydrogenase (phenylacetaldehyde, NAD) | H2O + NAD + phenylacetaldehyde -> 2 H+ + NADH + phenylacetic acid | cytoplasm | 1.2.1.3 | YMR170C [Seq_3263] | 8801420
r_0187: aldehyde dehydrogenase (tryptophol, NAD) | H+ + indol-3-ylacetaldehyde + NADH -> NAD + tryptophol | mitochondrion | 1.1.1.1 | YMR083W [Seq_1427] or YMR083W [Seq_4855] or YMR083W [Seq_5413] | 12499363
r_0201: Aminobutyraldehyde dehydrogenase | 4-aminobutanal + H2O + NAD -> gamma-aminobutyrate + 2 H+ + NADH | mitochondrion | 1.2.1.5 | YER073W [Seq_3997] | -
r_0242: C-5 sterol desaturase | episterol + H+ + NADPH + oxygen -> ergosta-5,7,24(28)-trien-3beta-ol + 2 H2O + NADP(+) | cytoplasm | 1.14.19.20 | YLR056W [Seq_354] | -
r_0256: catalase | 2 hydrogen peroxide -> 2 H2O + oxygen | peroxisome | 1.11.1.6 | YDR256C [Seq_5520] | 9931255
r_0281: cis-prenyltransferase step 01 | farnesyl diphosphate + isopentenyl diphosphate -> diphosphate + geranylgeranyl diphosphate | lipid particle | 2.5.1.87 | YBR002C [Seq_2686] or YMR101C [Seq_4259] | 12702274
r_0282: cis-prenyltransferase step 02 | geranylgeranyl diphosphate + isopentenyl diphosphate -> diphosphate + pentaprenyl diphosphate | lipid particle | 2.5.1.87 | YBR002C [Seq_2686] or YMR101C [Seq_4259] | 12702274
r_0283: cis-prenyltransferase step 03 | isopentenyl diphosphate + pentaprenyl diphosphate -> diphosphate + hexaprenyl diphosphate | lipid particle | 2.5.1.87 | YBR002C [Seq_2686] or YMR101C [Seq_4259] | 12702274
r_0284: cis-prenyltransferase step 04 | hexaprenyl diphosphate + isopentenyl diphosphate -> diphosphate + heptaprenyl diphosphate | lipid particle | 2.5.1.87 | YBR002C [Seq_2686] or YMR101C [Seq_4259] | 12702274
r_0285: cis-prenyltransferase step 05 | heptaprenyl diphosphate + isopentenyl diphosphate -> diphosphate + octaprenyl diphosphate | lipid particle | 2.5.1.87 | YBR002C [Seq_2686] or YMR101C [Seq_4259] | 12702274
r_0286: cis-prenyltransferase step 06 | isopentenyl diphosphate + octaprenyl diphosphate -> diphosphate + nonaprenyl diphosphate | lipid particle | 2.5.1.87 | YBR002C [Seq_2686] or YMR101C [Seq_4259] | 12702274
r_0287: cis-prenyltransferase step 07 | isopentenyl diphosphate + nonaprenyl diphosphate -> decaprenyl diphosphate + diphosphate | lipid particle | 2.5.1.87 | YBR002C [Seq_2686] or YMR101C [Seq_4259] | 12702274
r_0288: cis-prenyltransferase step 08 | decaprenyl diphosphate + isopentenyl diphosphate -> diphosphate + undecaprenyl diphosphate | lipid particle | 2.5.1.87 | YBR002C [Seq_2686] or YMR101C [Seq_4259] | 12702274
r_0289: cis-prenyltransferase step 09 | isopentenyl diphosphate + undecaprenyl diphosphate -> diphosphate + dodecaprenyl diphosphate | lipid particle | 2.5.1.87 | YBR002C [Seq_2686] or YMR101C [Seq_4259] | 12702274
r_0290: cis-prenyltransferase step 10 | dodecaprenyl diphosphate + isopentenyl diphosphate -> diphosphate + tridecaprenyl diphosphate | lipid particle | 2.5.1.87 | YBR002C [Seq_2686] or YMR101C [Seq_4259] | 12702274
r_0291: cis-prenyltransferase step 11 | isopentenyl diphosphate + tridecaprenyl diphosphate -> diphosphate + tetradecaprenyl diphosphate | lipid particle | 2.5.1.87 | YBR002C [Seq_2686] or YMR101C [Seq_4259] | 12702274
r_0292: cis-prenyltransferase step 12 | isopentenyl diphosphate + tetradecaprenyl diphosphate -> diphosphate + pentadecaprenyl diphosphate | lipid particle | 2.5.1.87 | YBR002C [Seq_2686] or YMR101C [Seq_4259] | 12702274
r_0293: cis-prenyltransferase step 13 | isopentenyl diphosphate + pentadecaprenyl diphosphate -> diphosphate + hexadecaprenyl diphosphate | lipid particle | 2.5.1.87 | YBR002C [Seq_2686] or YMR101C [Seq_4259] | 12702274
r_0294: cis-prenyltransferase step 14 | hexadecaprenyl diphosphate + isopentenyl diphosphate <-> diphosphate + heptadecaprenyl diphosphate | lipid particle | 2.5.1.87 | YBR002C [Seq_2686] or YMR101C [Seq_4259] | 12702274
r_0295: cis-prenyltransferase step 15 | heptadecaprenyl diphosphate + isopentenyl diphosphate <-> diphosphate + octadecaprenyl diphosphate | lipid particle | 2.5.1.87 | YBR002C [Seq_2686] or YMR101C [Seq_4259] | 12702274
r_0296: cis-prenyltransferase step 16 | isopentenyl diphosphate + octadecaprenyl diphosphate -> diphosphate + nonadecaprenyl diphosphate | lipid particle | 2.5.1.87 | YBR002C [Seq_2686] or YMR101C [Seq_4259] | 12702274
r_0297: cis-prenyltransferase step 17 | isopentenyl diphosphate + nonadecaprenyl diphosphate -> diphosphate + icosaprenyl diphosphate | lipid particle | 2.5.1.87 | YBR002C [Seq_2686] or YMR101C [Seq_4259] | 12702274
r_0298: cis-prenyltransferase step 18 | icosaprenyl diphosphate + isopentenyl diphosphate -> diphosphate + henicosaprenyl diphosphate | lipid particle | 2.5.1.87 | YBR002C [Seq_2686] or YMR101C [Seq_4259] | 12702274
r_0299: cis-prenyltransferase step 19 | henicosaprenyl diphosphate + isopentenyl diphosphate -> diphosphate + docosaprenyl diphosphate | lipid particle | 2.5.1.87 | YBR002C [Seq_2686] or YMR101C [Seq_4259] | 12702274
r_0303: citrate to cis-aconitate(3-), cytoplasmic | citrate <-> cis-aconitate + H2O | cytoplasm | 4.2.1.3 | YJL200C [Seq_194] or YJL200C [Seq_5163] | 15975908
r_2305: cis-aconitate(3-) to isocitrate | cis-aconitate + H2O <-> isocitrate | cytoplasm | 4.2.1.3 | YJL200C [Seq_194] or YJL200C [Seq_5163] | 15975908
r_0662: isocitrate lyase | isocitrate -> glyoxylate + succinate | cytoplasm | 4.1.3.1, 4.1.3.30 | YER065C [Seq_1208] | -
r_0312: cysteine synthase | hydrogen sulfide + O-acetyl-L-serine -> acetate + H+ + L-cysteine | cytoplasm | 2.5.1.47, 2.5.1.49 | YLR303W [Seq_3670] | 21623372, 7765825
r_0311: cystathionine gamma-synthase | L-cysteine + O-acetyl-L-homoserine -> acetate + H+ + L-cystathionine | cytoplasm | 2.5.1.48 | YML082W [Seq_2985] | 10821189
r_0308: cystathionine b-lyase | H2O + L-cystathionine -> ammonium + L-homocysteine + pyruvate | cytoplasm | 4.4.1.8 | YGL184C [Seq_1830] | 10922376
r_0085: 5-methyltetrahydropteroyltriglutamate-homocysteine S-methyltransferase | 5-methyltetrahydropteroyltri-L-glutamic acid + L-homocysteine -> L-methionine + tetrahydropteroyltri-L-glutamic acid | cytoplasm | 2.1.1.14 | YER091C [Seq_4816] | 3542720
r_0726: methionine adenosyltransferase | ATP + H2O + L-methionine -> diphosphate + phosphate + S-adenosyl-L-methionine | cytoplasm | 2.5.1.6 | YDR502C [Seq_1587] | 194884
r_0544: homocysteine S-methyltransferase | L-homocysteine + S-adenosyl-L-methionine -> H+ + L-methionine + S-adenosyl-L-homocysteine | cytoplasm | 2.1.1.10 | YPL273W [Seq_4737] | 11013242
r_0986: S-adenosyl-methionine delta-24-sterol-c-methyltransferase | S-adenosyl-L-methionine + zymosterol -> fecosterol + H+ + S-adenosyl-L-homocysteine | cytoplasm | 2.1.1.41 | YML008C [Seq_829] | -
r_1082: uroporphyrinogen methyltransferase | 2 S-adenosyl-L-methionine + uroporphyrinogen III -> H+ + precorrin-2 + 2 S-adenosyl-L-homocysteine | cytoplasm | 2.1.1.107 | YKR069W [Seq_2443] | -
r_0998: sirohydrochlorin dehydrogenase | NAD + precorrin-2 -> H+ + NADH + sirohydrochlorin | cytoplasm | 1.3.1.76, 4.99.1.4 | YBR213W [Seq_1403] | 11980703
r_0999: sirohydrochlorin ferrochetalase | iron(2+) + sirohydrochlorin -> 3 H+ + siroheme | cytoplasm | 1.3.1.76, 4.99.1.4 | YBR213W [Seq_1403] | 11980703
r_0727: methionine synthase | 5-methyltetrahydrofolate + L-homocysteine -> H+ + L-methionine + THF | cytoplasm | 2.1.1.14 | YER091C [Seq_4816] | 16083849
r_0443: formaldehyde dehydrogenase | formaldehyde + glutathione + NAD -> H+ + NADH + S-formylglutathione | cytoplasm | 1.1.1.-, 1.1.1.1, 1.1.1.284 | YDL168W [Seq_594] | -
r_0463: glucan 1,4-alpha-glucosidase | glycogen + H2O -> D-glucose | cytoplasm | 2.4.1.25, 3.2.1.33 | YPR184W [Seq_188] | 11094287
r_0534: hexokinase (D-glucose:ATP) | ATP + D-glucose -> ADP + D-glucose 6-phosphate + H+ | cytoplasm | 2.7.1.1, 2.7.1.2 | YLR446W [Seq_1160] or YDR516C [Seq_4734] or YGL253W [Seq_4642] | 6394965
r_0888: phosphoglucomutase | D-glucose 6-phosphate <-> D-glucose 1-phosphate | cytoplasm | 5.4.2.2 | YKL127W [Seq_2860] | 18042468, 8119301
r_0473: glutamate-5-semialdehyde dehydrogenase | H+ + L-gamma-glutamyl phosphate + NADPH -> L-glutamic 5-semialdehyde + NADP(+) + phosphate | cytoplasm | 1.2.1.41 | YOR323C [Seq_3045] | -
r_0511: glycogen phosphorylase | glycogen + phosphate -> D-glucose 1-phosphate | cytoplasm | 2.4.1.1 | YPR160W [Seq_952] | -
r_0525: GTP cyclohydrolase II | GTP + 3 H2O -> 2,5-diamino-4-hydroxy-6-(5-phosphoribosylamino)pyrimidine + diphosphate + formate + 2 H+ | cytoplasm | 3.5.4.25 | YBL033C [Seq_2702] | -
r_0533: hexokinase (D-fructose:ATP) | ATP + D-fructose -> ADP + D-fructose 6-phosphate + H+ | cytoplasm | 2.7.1.1 | YLR446W [Seq_1160] or YGL253W [Seq_4642] | -
r_0535: hexokinase (D-mannose:ATP) | ATP + D-mannose -> ADP + D-mannose 6-phosphate + H+ | cytoplasm | 2.7.1.1 | YLR446W [Seq_1160] or YGL253W [Seq_4642] | -
r_0902: phosphomannomutase | D-mannose 1-phosphate <-> D-mannose 6-phosphate | cytoplasm | 5.4.2.8 | YFL045C [Seq_1321] | -
r_0661: isocitrate dehydrogenase (NADP+), peroxisomal | isocitrate + NADP(+) -> 2-oxoglutarate + CO2 + NADPH | peroxisome | 1.1.1.42 | YDL066W [Seq_4931] or YDL066W [Seq_4932] | 9175438
r_0668: itaconate-CoA ligase (ADP-forming) | ATP + CoA + itaconate <-> ADP + itaconyl-CoA + phosphate | mitochondrion | 6.2.1.5 | YGR244C [Seq_812] and YOR142W [Seq_2459] | 9874242
r_0675: L-allo-threonine aldolase | L-allothreonine -> acetaldehyde + L-glycine | cytoplasm | 4.1.2.48 | YEL046C [Seq_288] or YEL046C [Seq_4744] | 9151955
r_0687: L-hydroxyproline reductase (NADP) | 1-pyrroline-3-hydroxy-5-carboxylic acid + 2 H+ + NADPH -> L-proline + NADP(+) | cytoplasm | 1.5.1.2 | YER023W [Seq_4815] | -
r_0689: L-serine deaminase | L-serine -> ammonium + pyruvate | cytoplasm | 4.3.1.17, 4.3.1.19 | YCL064C [Seq_4516] or YCL064C [Seq_5112] | 2194168
r_0693: L-threonine deaminase | L-threonine -> 2-oxobutanoate + ammonium | mitochondrion | 4.3.1.19 | YER086W [Seq_5343] | 3289762
r_0016: 2-aceto-2-hydroxybutanoate synthase | 2-oxobutanoate + H+ + pyruvate -> (S)-2-acetyl-2-hydroxybutanoate + CO2 | mitochondrion | 2.2.1.6 | (YCL009C [Seq_4944] and YMR108W [Seq_5498]) or YMR108W [Seq_5498] | 8972574
r_0669: ketol-acid reductoisomerase (2-aceto-2-hydroxybutanoate) | (S)-2-acetyl-2-hydroxybutanoate + H+ + NADPH -> (2R,3R)-2,3-dihydroxy-3-methylpentanoate + NADP(+) | mitochondrion | 1.1.1.86 | YLR355C [Seq_2070] | 3027658
r_0353: dihydroxy-acid dehydratase (2,3-dihydroxy-3-methylpentanoate) | (2R,3R)-2,3-dihydroxy-3-methylpentanoate -> (S)-3-methyl-2-oxopentanoate + H2O | mitochondrion | 4.2.1.9 | YJR016C [Seq_3340] | 14576278
r_0698: lanosterol synthase | (S)-2,3-epoxysqualene -> lanosterol | cytoplasm | 5.4.99.7 | YHR072W [Seq_1878] | -
r_0317: cytochrome P450 lanosterol 14-alpha-demethylase (NADP) | 2 H+ + lanosterol + 3 NADPH + 3 oxygen -> 4,4-dimethyl-5alpha-cholesta-8,14,24-trien-3beta-ol + formate + 4 H2O + 3 NADP(+) | cytoplasm | 1.14.13.70, 1.6.2.4 | YHR007C [Seq_2221] and YHR042W [Seq_3928] | 10622712
r_0231: C-14 sterol reductase | 4,4-dimethyl-5alpha-cholesta-8,14,24-trien-3beta-ol + H+ + NADPH -> 14-demethyllanosterol + NADP(+) | cytoplasm | 1.3.1.70 | YNL280C [Seq_3243] | -
r_0722: mannose-1-phosphate guanylyltransferase | D-mannose 1-phosphate + GTP + H+ -> diphosphate + GDP-alpha-D-mannose | cytoplasm | 2.7.7.13 | YDL055C [Seq_2722] | -
r_0796: nucleoside diphosphate kinase | ATP + dADP -> ADP + dATP | cytoplasm | 2.7.4.6 | YKL067W [Seq_3420] | -
r_0797: nucleoside diphosphate kinase | ATP + dCDP -> ADP + dCTP | cytoplasm | 2.7.4.6 | YKL067W [Seq_3420] | -
r_0798: nucleoside diphosphate kinase | ATP + dGDP -> ADP + dGTP | cytoplasm | 2.7.4.6 | YKL067W [Seq_3420] | -
r_0799: nucleoside diphosphate kinase | ATP + dTDP -> ADP + dTTP | cytoplasm | 2.7.4.6 | YKL067W [Seq_3420] | -
r_0800: nucleoside diphosphate kinase | ATP + GDP -> ADP + GTP | cytoplasm | 2.7.4.6 | YKL067W [Seq_3420] | -
r_0801: nucleoside diphosphate kinase | ATP + IDP -> ADP + ITP | cytoplasm | 2.7.4.6 | YKL067W [Seq_3420] | -
r_0802: nucleoside diphosphate kinase | ATP + dIDP <-> ADP + dITP | cytoplasm | 2.7.4.6 | YKL067W [Seq_3420] | -
r_0803: nucleoside diphosphate kinase | ATP + dUDP <-> ADP + dUTP | cytoplasm | 2.7.4.6 | YKL067W [Seq_3420] | -
r_0811: nucleoside-diphosphate kinase (ATP:UDP) | ATP + UDP -> ADP + UTP | cytoplasm | 2.7.4.6 | YKL067W [Seq_3420] | -
r_0812: O-acetylhomoserine (thiol)-lyase | methanethiol + O-acetyl-L-homoserine -> acetate + H+ + L-methionine | cytoplasm | 2.5.1.47, 2.5.1.49 | YLR303W [Seq_3670] | 15042590
r_0813: O-acetylhomoserine (thiol)-lyase | hydrogen sulfide + O-acetyl-L-homoserine -> acetate + H+ + L-homocysteine | cytoplasm | 2.5.1.47, 2.5.1.49 | YLR303W [Seq_3670] | 15042590
r_0935: porphobilinogen synthase | 2 5-aminolevulinate -> H+ + 2 H2O + porphobilinogen | cytoplasm | 4.2.1.24 | YGL040C [Seq_1584] | -
r_0557: hydroxymethylbilane synthase | H2O + 4 porphobilinogen -> 4 ammonium + preuroporphyrinogen | cytoplasm | 2.5.1.61 | YDL205C [Seq_3914] | -
r_1083: uroporphyrinogen-III synthase | preuroporphyrinogen -> H2O + uroporphyrinogen III | cytoplasm | 4.2.1.75 | YOR278W [Seq_368] | -
r_1081: uroporphyrinogen decarboxylase (uroporphyrinogen III) | 4 H+ + uroporphyrinogen III -> 4 CO2 + coproporphyrinogen III | cytoplasm | 4.1.1.37 | YDR047W [Seq_5076] | -
r_0304: coproporphyrinogen oxidase (O2 required) | coproporphyrinogen III + 2 H+ + oxygen -> 2 CO2 + 2 H2O + protoporphyrinogen | cytoplasm | 1.3.3.3 | YDR044W [Seq_556] | -
r_0940: proline oxidase (NAD) | FAD + L-proline -> 1-pyrroline-5-carboxylate + FADH2 | mitochondrion | 1.5.5.2 | YLR142W [Seq_5314] | -
r_0942: protoporphyrinogen oxidase | 3 oxygen + 2 protoporphyrinogen -> 6 H2O + 2 protoporphyrin | mitochondrion | 1.3.3.4 | YER014W [Seq_4471] or YER014W [Seq_576] | -
r_0436: ferrochelatase | iron(2+) + protoporphyrin -> ferroheme b + 2 H+ | mitochondrion | 4.99.1.1 | YOR176W [Seq_3702] | -
r_0531: Heme O synthase | farnesyl diphosphate + ferroheme b + H2O -> diphosphate + heme o | mitochondrion | 2.5.1.- | YPL172C [Seq_4038] | 11788607
r_0943: purine-nucleoside phosphorylase | nicotinamide ribose + phosphate -> alpha-D-ribose 1-phosphate(2-) + H+ + nicotinamide | cytoplasm | 2.4.2.1, 2.4.2.28, 3.2.2.3 | YDR400W [Seq_3773] and YLR017W [Seq_4511] and YLR209C [Seq_3604] | 17482543
r_0949: guanosine phosphorylase | guanosine + phosphate <-> alpha-D-ribose 1-phosphate(2-) + guanine | cytoplasm | 2.4.2.1 | YLR209C [Seq_3604] | 23670538
r_0951: inosine phosphorylase | inosine + phosphate <-> alpha-D-ribose 1-phosphate(2-) + hypoxanthine | cytoplasm | 2.4.2.1 | YLR209C [Seq_3604] | 23670538
r_0950: guanosine phosphorylase | guanosine + phosphate <-> alpha-D-ribose 1-phosphate(2-) + guanine | mitochondrion | 2.4.2.1 | YLR209C [Seq_3604] | 23670538
r_0957: pyrroline-5-carboxylate reductase | 1-pyrroline-5-carboxylate + 2 H+ + NADPH -> L-proline + NADP(+) | cytoplasm | 1.5.1.2 | YER023W [Seq_4815] | -
r_0966: riboflavin kinase | ATP + riboflavin -> ADP + FMN + H+ | mitochondrion | 2.7.1.26 | YDR236C [Seq_4779] | -
r_0985: S-adenosyl-L-methionine:3-hexaprenyl-4,5-dihydroxylate O-methyltransferase | 3-hexaprenyl-4,5-dihydroxybenzoic acid + S-adenosyl-L-methionine -> 3-hexaprenyl-4-hydroxy-5-methoxybenzoic acid + H+ + S-adenosyl-L-homocysteine | mitochondrion | 1.14.13.-, 2.1.1.114, 2.1.1.201, 2.1.1.64, 2.7.-.- | YDR204W [Seq_899] and YGL119W [Seq_370] and YGR255C [Seq_625] and YLR201C [Seq_4799] and YML110C [Seq_1271] and YOL096C [Seq_4208] and YOR125C [Seq_5200] | 15792955
r_1030: tetrahydrofolate aminomethyltransferase | 5,10-methenyl-THF + H2O -> 5-formyltetrahydrofolic acid + H+ | mitochondrion | 1.4.4.2, 1.8.1.4, 2.1.2.10 | YAL044C [Seq_3000] and YDR019C [Seq_5046] and YFL018C [Seq_5119] and YMR189W [Seq_1684] | -
r_1047: trans-pentaprenyltranstransferase | isopentenyl diphosphate + pentaprenyl diphosphate -> diphosphate + hexaprenyl diphosphate | mitochondrion | 2.5.1.- | YBR003W [Seq_2749] | 2198286
r_0555: hydroxybenzoate octaprenyltransferase | 4-hydroxybenzoate + hexaprenyl diphosphate -> 3-hexaprenyl-4-hydroxybenzoic acid + diphosphate | mitochondrion | 2.5.1.39 | YNR041C [Seq_1695] | -
r_1070: UDPglucose 4-epimerase | UDP-D-glucose <-> UDP-D-galactose | cytoplasm | 5.1.3.2, 5.1.3.3 | YBR019C [Seq_2479] or YBR019C [Seq_3332] | -
r_2161: B-ketoacyl-CoA reductase ((S)-3-hydroxytetradecanoyl-CoA) | H+ + 3-oxotetradecanoyl-CoA + NADPH -> NADP(+) + (S)-3-hydroxytetradecanoyl-CoA | endoplasmic reticulum membrane | 1.1.1.330 | YBR159W [Seq_1205] | 22345606
r_2168: B-hydroxyacyl-CoA dehydratase (trans-tetradec-2-enoyl-CoA) | (S)-3-hydroxytetradecanoyl-CoA <-> H2O + trans-tetradec-2-enoyl-CoA | endoplasmic reticulum membrane | 4.2.1.134 | YJL097W [Seq_1867] | 22345606
r_2175: trans-2-enoyl-CoA reductase (n-C14:0CoA) | H+ + NADPH + trans-tetradec-2-enoyl-CoA -> myristoyl-CoA + NADP(+) | endoplasmic reticulum membrane | 1.3.1.93 | YDL015C [Seq_1091] | 22345606
r_2162: B-ketoacyl-CoA reductase ((S)-3-hydroxypalmitoyl-CoA) | H+ + 3-oxopalmitoyl-CoA + NADPH -> NADP(+) + (S)-3-hydroxypalmitoyl-CoA | endoplasmic reticulum membrane | 1.1.1.330 | YBR159W [Seq_1205] | 22345606
r_2169: B-hydroxyacyl-CoA dehydratase (trans-hexadec-2-enoyl-CoA) | (S)-3-hydroxypalmitoyl-CoA <-> H2O + trans-hexadec-2-enoyl-CoA | endoplasmic reticulum membrane | 4.2.1.134 | YJL097W [Seq_1867] | 22345606
r_2176: trans-2-enoyl-CoA reductase (n-C16:0CoA) | H+ + NADPH + trans-hexadec-2-enoyl-CoA -> palmitoyl-CoA + NADP(+) | endoplasmic reticulum membrane | 1.3.1.93 | YDL015C [Seq_1091] | 22345606
r_2156: elongase II (3-oxooctadecanoyl-CoA) | malonyl-CoA + H+ + palmitoyl-CoA -> CO2 + CoA + 3-oxooctadecanoyl-CoA | endoplasmic reticulum membrane | 2.3.1.199 | YCR034W [Seq_339] | 22345606
r_2163: B-ketoacyl-CoA reductase (3-hydroxyoctadecanoyl-CoA) | H+ + 3-oxooctadecanoyl-CoA + NADPH -> NADP(+) + 3-hydroxyoctadecanoyl-CoA | endoplasmic reticulum membrane | 1.1.1.330 | YBR159W [Seq_1205] | 22345606
r_2170: B-hydroxyacyl-CoA dehydratase (trans-octadec-2-enoyl-CoA) | 3-hydroxyoctadecanoyl-CoA <-> H2O + trans-octadec-2-enoyl-CoA | endoplasmic reticulum membrane | 4.2.1.134 | YJL097W [Seq_1867] | 22345606
r_2177: trans-2-enoyl-CoA reductase (n-C18:0CoA) | H+ + NADPH + trans-octadec-2-enoyl-CoA -> stearoyl-CoA + NADP(+) | endoplasmic reticulum membrane | 1.3.1.93 | YDL015C [Seq_1091] | 22345606
r_2157: elongase II or III (3-oxoicosanoyl-CoA) | malonyl-CoA + H+ + stearoyl-CoA -> CO2 + CoA + 3-oxoicosanoyl-CoA | endoplasmic reticulum membrane | 2.3.1.199 | YCR034W [Seq_339] or YLR372W [Seq_4134] | 22345606
r_2164: B-ketoacyl-CoA reductase (3-hydroxyicosanoyl-CoA) | H+ + 3-oxoicosanoyl-CoA + NADPH -> NADP(+) + 3-hydroxyicosanoyl-CoA | endoplasmic reticulum membrane | 1.1.1.330 | YBR159W [Seq_1205] | 22345606